Protein: PIGL (phosphatidylinositol glycan anchor biosynthesis class L)
Species: Homo sapiens
Database: PhosphoSitePlus regulatory sites
Protein type: DEACETYLASE; Deacetylase; EC 3.5.1.89; Glycan Metabolism - glycosylphosphatidylinositol (GPI)-anchor biosynthesis; Membrane protein, integral
UniProt: Q9Y2B2

Modified sites with a known effect (1):
- Y81 phosphorylation: LCFSAGNyYNQGETR | function: molecular association, regulation; intracellular localization | process: carcinogenesis, induced | protein binding: KPNB1 (disrupted); Myc (disrupted); KPNA2 (disrupted) | PMID 37280393
